Relations of Homo sapiens PALB2 in Comparative Toxicogenomics Database, through Pathway Commons

PALB2 is affected by (S)-colchicine [PMID 24211769]; 2,3,7,8-tetrachlorodibenzodioxine [PMID 21570461, 22574217]; Aflatoxin B2 alpha [PMID 30157460]; FR900359 [PMID 37730182]; Silver [PMID 26014281]; Zinc deficiency [PMID 22171008]; adenine [PMID 24211769]; all-trans-retinoic acid [PMID 33167477]; benzo[a]pyrene [PMID 30157460]; bisphenol A [PMID 31601247]; caffeine [PMID 35688186]; cisplatin [PMID 24211769]; copper(II) sulfate [PMID 19549813]; cyclosporin A [PMID 25562108]; doxorubicin [PMID 29803840]; ethyl methanesulfonate [PMID 23649840, 24211769]; etoposide [PMID 24211769]; formaldehyde [PMID 20655997, 23649840]; iron dichloride [PMID 35984750]; methyl methanesulfonate [PMID 23649840]; mitomycin C [PMID 24211769]; paracetamol [PMID 26690555]; sunitinib [PMID 31533062]; tert-butyl hydroperoxide [PMID 29432895]; urethane [PMID 28818685].
PALB2 is affected by valproic acid [PMID 25979313].